ACOT4: pathway-derived functional interactions
Reactome functional interaction network. Organism: Homo sapiens.

- ACOT4 is functionally linked, without direction, to [same complex, shared input] PEX10, PEX12, PEX13, PEX14, PEX2, PEX5.